Fibrosis regulation by RBM7 via NEAT1 ncRNA decay in the lung
Revisiting Cell Death Responses in Fibrotic Lung Disease: Crosstalk between Structured and Non-Structured Cells. Kiyoharu Fukushima, et al. Diagnostics (Basel). 2020 Jul;10(7):504. PMC7400296, F1

Schematic representation of fibrosis regulation by RBM7 via NEAT1 ncRNA decay in the lung. Following bleomycin (BLM) administration, RBM7 expression is selectively elevated in the fibrotic phase, and it leads to sustained apoptosis in the epithelium via regulating NEAT1 ncRNA decay. CXCL12 from apoptotic non-hematopoietic cells is critical for segregated-nucleus-containing atypical monocyte (SatM) migration followed by fibrosis initiation. These events, together with the conventional TGF-β/growth factor-driven fibrosis pathway, accelerates extracellular matrix (ECM) production by activated myofibroblasts. Also, apoptosis is the major source of autoantigens for natural autoantibodies, which can reflect the ongoing disease pathology and modify the disease course.

Text mining of the figure suggests these Homo sapiens genes: NEAT1, RBM7, CXCL12
Text mining of the figure suggests these Mus musculus genes: Neat1, Rbm7, Cxcl12, Ie
